Regulon: CPS_0449 regulon
Organism: Colwellia psychrerythraea 34H
Source: RegPrecise 3
Regulator type: Transcription factor
Size: 3 genes in 1 operons
Method: comparative genomics reconstruction; positions are relative to the first gene's start codon
Biological process: Multidrug resistance; Multidrug efflux
Regulator family: GntR/Others
Regulator locus tag: CPS_0449
Regulog: CPS_0449 - Alteromonadales

Regulated operons:
- CPS_0449-XAC1547-XAC1546. Site: CGGTGTGCTAGTGATGTATAACACTA at -58 (score 6). Genes: CPS_0449: Transcriptional regulator, GntR family; XAC1547 (CPS_0450): ABC transporter ATP-binding protein; XAC1546 (CPS_0451): ABC transporter, permease protein.
